levodopa methyl ester
Rattus norvegicus, Comparative Toxicogenomics Database, MeSH C035420

Interactions in context:
- [Oxidopamine co-treated with levodopa methyl ester] promotes the reaction [Benserazide results in increased expression of DRD1 protein] (PMID 19399396)
- [Oxidopamine co-treated with levodopa methyl ester] inhibits the reaction [Benserazide results in increased expression of DRD2 protein] (PMID 19399396)
